UBAC2 (Homo sapiens): relations recorded in Comparative Toxicogenomics Database

UBAC2 is affected by 1-chloro-2,4-dinitrobenzene; atrazine [PMID 22378314]; benzo[a]pyrene diol epoxide I [PMID 19150397]; butan-1-ol [PMID 29432896]; cisplatin [PMID 27392435]; copper(II) sulfate [PMID 19549813]; doxorubicin [PMID 29803840]; sunitinib [PMID 31533062]; temozolomide [PMID 31758290]; valproic acid [PMID 29154799].